A mathematical model

Compartments: nucleus (size 10000)

Species
- total TF level: symbol T0; initial 100
- free TF activator: symbol T; initial 100
- free dox: symbol x; initial 50
- TF activator_dox complex1: symbol Tx; initial 0
- TF activator_dox complex3: symbol xTx; initial 0
- total intracellular dox: symbol x0; initial 50
- decoy sites: symbol N; initial 30
- total decoy sites: symbol TN; initial 0
- decoy sites balance: symbol N0; initial 30
- promotor: symbol P; initial 7
- total promotor: symbol TP; initial 0
- promotor balance: symbol P0; initial 7
- TF activator_dox complex2: symbol xT; initial 0

Reactions
1. reaction Tx: free TF activator + free dox <=> TF activator_dox complex1
   rate = ksplus * T * x - ksminus * Tx
   with ksplus (ks+) = 0.01 1/(molecule*minute), ksminus (ks-) = 0.0021 1/minute
2. reaction xTx: TF activator_dox complex1 + free dox <=> TF activator_dox complex3
   rate = ksplus * Tx * x - ksminus * xTx
   with ksplus (ks+) = 0.01 1/(molecule*minute), ksminus (ks-) = 0.0021 1/minute
3. reaction TN: free TF activator + decoy sites <=> total decoy sites
   rate = knplus * T * N - knminus * TN
   with knplus (kn+) = 0.01 1/(molecule*minute), knminus (kn-) = 0.42 1/minute
4. reaction TP: free TF activator + promotor <=> total promotor
   rate = kpplus * T * P - kpminus * TP
   with kpplus (kp+) = 0.01 1/(molecule*minute), kpminus (kp-) = 0.42 1/minute
5. reaction xT: free TF activator + free dox <=> TF activator_dox complex2
   rate = ksplus * T * x - ksminus * xT
   with ksplus (ks+) = 0.01 1/(molecule*minute), ksminus (ks-) = 0.0021 1/minute

Rules and equations
- 0 = T0 - T - Tx - xT - xTx - TN - TP
- 0 = x0 - x - Tx - xT - 2 * xTx
- 0 = N0 - N - TN
- 0 = P0 - P - TP

This is Lee2012_GeneExpression_tTA-doxInteraction (BioModels MODEL1202270001).

Publication: PMID 22453733

This model is from the article:
A regulatory role for repeated decoy transcription factor binding sites in target gene expression.
Lee TH, Maheshri N. Mol Syst Biol. 2012 Mar 27;8:576. 22453733 ,
Abstract:
Tandem repeats of DNA that contain transcription factor (TF) binding sites could serve as decoys, competitively binding to TFs and affecting target gene expression. Using a synthetic system in budding yeast, we demonstrate that repeated decoy sites inhibit gene expression by sequestering a transcriptional activator and converting the graded dose-response of target promoters to a sharper, sigmoidal-like response. On the basis of both modeling and chromatin immunoprecipitation measurements, we attribute the altered response to TF binding decoy sites more tightly than promoter binding sites. Tight TF binding to arrays of contiguous repeated decoy sites only occurs when the arrays are mostly unoccupied. Finally, we show that the altered sigmoidal-like response can convert the graded response of a transcriptional positive-feedback loop to a bimodal response. Together, these results show how changing numbers of repeated TF binding sites lead to qualitative changes in behavior and raise new questions about the stability of TF/promoter binding.
Note: This model corresponds to the comprehensive model encompassing the basic model (MODEL1202270000) as well as the tTA/dox (tet-transcriptional activator/doxycycline) interaction, described in the paper.